SynGO synapse annotation of Kcnj9
GO-CAM causal activity model. Organism: Mus musculus.
Rationale: p.36213: FIG. 1. Inwardly rectifying channel currents are seen when GIRK2 and GIRK3 are co-expressed in CHO-K1 cells. CHO-K1 cells expressing GIRK2 and GIRK3 were analyzed by patch clamp in the inside-out configuration in symmetrical 140 mM K rule: NAS_MFCC-BP rationale: Protein has voltage-gated ion channel activity and is localized in teh presynaptic membrane (show with high-resolution technique). The inference to term 'voltage-gated ion channel activity involved in regulation of presynaptic membrane potential (GO:0099508)' is trivial and non-controversial. Pinf_CC: [P48543] SyNGO ID 286 (PMID:19558451, EM). Experimental description: Clone species not mentioned in MM: p.36211: CHO-K1 cells were transfected using TransIt 14/3/2017 Pim - Species information traced back to PIMID:10341034 that states in the abstract " We recloned the GIRK3 subunit from **mouse** brain and found that the new clone differed significantly from that originally reported"
Gene products: Kcnj9

Annotated activities:
1. activity of Kcnj9 [author statement without traceable support, cell-based assay, immunodetection assay, over expression analysis, patch-clamp recording: PMID 10956667]
   part of: regulation of presynaptic membrane potential [PMID 10956667]